EC 2.1.1.15: fatty-acid O-methyltransferase (BRENDA)
Synonyms: FAMT, fatty acid methyltransferase, fatty acid O-methyltransferase, MMAR_3356

Protein:
- Mycolicibacterium phlei, Mycobacterium sp., Mycobacterium marinum [Akamatsu 1970, Orpiszewski 1991, Nawabi 2011]
- Sprangue Dawley rats; Rattus norvegicus [Sastry 1994]
- insulinoma cell line RINm5F; Rattus norvegicus [Safayhi 1991]
- BP2936 (Q7VUX9); Bordetella pertussis, Bordetella pertussis ATCC BAA-589 [Rivera-Millot 2017]
- MMAR_3356 (B2HHT4); Mycobacterium marinum, Mycobacterium marinum ATCC BAA-535 [Petronikolou 2015]

Natural substrates and products:
- S-adenosyl-L-methionine + a fatty acid -> S-adenosyl-L-homocysteine + a fatty acid methyl ester; Rattus norvegicus [Sastry 1994]
- S-adenosyl-L-methionine + a fatty acid -> S-adenosyl-L-homocysteine + a fatty acid methyl ester (involved in biosynthesis of branched chain fatty acids, mycolic acid, menaquinones and in esterification of fatty acid carboxyl group); Mycolicibacterium phlei, Mycobacterium sp. [Orpiszewski 1991]
- S-adenosyl-L-methionine + a fatty acid -> S-adenosyl-L-homocysteine + a fatty acid methyl ester (involved in biosynthesis of phosphatidylcholine); Rattus norvegicus [Safayhi 1991]
- S-adenosyl-L-methionine + a fatty acid -> S-adenosyl-L-homocysteine + a fatty acid methyl ester (synthesis of 10-methylstearic acid); Mycolicibacterium phlei [Akamatsu 1970]

Substrates and products:
- traces of activity with methionine, serine and S-adenosylethinonine as methyl donor; Mycolicibacterium phlei [Akamatsu 1970]
- 3-hydroxydecanoic acid + S-adenosyl-L-methionine -> methyl 3-hydroxydecanoate + S-adenosyl-L-homocysteine; Mycobacterium marinum, Mycobacterium marinum ATCC BAA-535 [Nawabi 2011, Petronikolou 2015]
- 3-hydroxydodecanoic acid + S-adenosyl-L-methionine -> methyl 3-hydroxydodecanoate + S-adenosyl-L-homocysteine; Mycobacterium marinum [Nawabi 2011]
- 3-hydroxyoctanoic acid + S-adenosyl-L-methionine -> methyl 3-hydroxyoctanoate + S-adenosyl-L-homocysteine; Mycobacterium marinum, Mycobacterium marinum ATCC BAA-535 [Nawabi 2011, Petronikolou 2015]
- decanoic acid + S-adenosyl-L-methionine -> methyl decanoate + S-adenosyl-L-homocysteine; Mycobacterium marinum, Mycobacterium marinum ATCC BAA-535 [Nawabi 2011, Petronikolou 2015]
- dodecanoic acid + S-adenosyl-L-methionine -> methyl dodecanoate + S-adenosyl-L-homocysteine; Mycobacterium marinum [Nawabi 2011]
- octanoic acid + S-adenosyl-L-methionine -> methyl octanoate + S-adenosyl-L-homocysteine; Mycobacterium marinum, Mycobacterium marinum ATCC BAA-535 [Nawabi 2011, Petronikolou 2015]
- S-adenosyl-L-methionine + a fatty acid -> S-adenosyl-L-homocysteine + a fatty acid methyl ester; Mycolicibacterium phlei, Mycobacterium sp., Rattus norvegicus [Orpiszewski 1991, Safayhi 1991]
- S-adenosyl-L-methionine + a fatty acid -> S-adenosyl-L-homocysteine + a fatty acid methyl ester (oleic acid is the most effective fatty acid acceptor, traces of activity with phosphatidylethanolamine and phosphatidylglycerol); Mycolicibacterium phlei [Akamatsu 1970]
- S-adenosyl-L-methionine + abietic acid -> S-adenosyl-L-homocysteine + methyl abietate; Mycolicibacterium phlei, Mycobacterium sp. [Orpiszewski 1991]
- S-adenosyl-L-methionine + oleic acid -> S-adenosyl-L-homocysteine + oleic acid methyl ester (oleic acid is the most effective fatty acid acceptor, traces of activity with phosphatidylethanolamine and phosphatidylglycerol); Mycolicibacterium phlei [Akamatsu 1970]
- S-adenosyl-L-methionine + palmitate -> S-adenosyl-L-homocysteine + palmitoyl methyl ester; Bordetella pertussis, Bordetella pertussis ATCC BAA-589 [Rivera-Millot 2017]
- S-adenosyl-L-methionine + palmitic acid -> S-adenosyl-L-homocysteine + methyl palmitate; Mycolicibacterium phlei, Mycobacterium sp. [Orpiszewski 1991]
- S-adenosyl-L-methionine + phosphatidylethanolamine -> S-adenosyl-L-homocysteine + phosphatidyl-N-methylethanolamine; Rattus norvegicus [Safayhi 1991]

Inhibitors (-):
- Ca2+, EGTA and calmodulin have no effect; Rattus norvegicus [Safayhi 1991]
- Ca2+ (no effect below 0.5 mM); Rattus norvegicus [Safayhi 1991]
- Ca2+ (slight inhibition); Mycolicibacterium phlei [Akamatsu 1970]
- N-(6-aminohexyl)-5-chloro-1-naphthalene-sulfonamide (W7, very strong inhibition); Rattus norvegicus [Safayhi 1991]
- S-adenosylhomocysteine; Mycolicibacterium phlei, Rattus norvegicus [Akamatsu 1970, Safayhi 1991, Sastry 1994]
- Trifluoperazine (very strong inhibition); Rattus norvegicus [Safayhi 1991]
- unsaturated fatty acids; Mycolicibacterium phlei [Akamatsu 1970]

KM:
- 0.0082 mM for Decanoic acid (wild-type, pH 7.8, 37°C); Mycobacterium marinum [Petronikolou 2015]
- 0.025 mM for S-adenosylmethionine; Mycolicibacterium phlei [Akamatsu 1970]
- 0.0255 mM for S-adenosyl-L-methionine (wild-type, pH 7.8, 37°C); Mycobacterium marinum [Petronikolou 2015]
- 0.046 mM for Decanoic acid (pH 7.8, 37°C); Mycobacterium marinum [Nawabi 2011]
- 0.077 mM for octanoic acid (pH 7.8, 37°C); Mycobacterium marinum [Nawabi 2011]
- 0.099 mM for 3-hydroxydecanoic acid (pH 7.8, 37°C); Mycobacterium marinum [Nawabi 2011]
- 0.103 mM for dodecanoic acid (pH 7.8, 37°C); Mycobacterium marinum [Nawabi 2011]
- 0.129 mM for 3-hydroxydodecanoic acid (pH 7.8, 37°C); Mycobacterium marinum [Nawabi 2011]
- 0.196 mM for 3-hydroxyoctanoic acid (pH 7.8, 37°C); Mycobacterium marinum [Nawabi 2011]
- 0.201 mM for 3-hydroxydecanoic acid (wild-type, pH 7.8, 37°C); Mycobacterium marinum [Petronikolou 2015]
- 0.308 mM for octanoic acid (wild-type, pH 7.8, 37°C); Mycobacterium marinum [Petronikolou 2015]
- 1.03 mM for 3-hydroxydecanoic acid (mutant Q31A, pH 7.8, 37°C); Mycobacterium marinum [Petronikolou 2015]
- 1.3 mM for oleic acid; Mycolicibacterium phlei [Akamatsu 1970]
- 2.039 mM for 3-hydroxyoctanoic acid (wild-type, pH 7.8, 37°C); Mycobacterium marinum [Petronikolou 2015]
- 5.24 mM for octanoic acid (mutant Q31A, pH 7.8, 37°C); Mycobacterium marinum [Petronikolou 2015]

kcat:
- 0.042 s-1 for 3-hydroxydecanoic acid (mutant Q31A, pH 7.8, 37°C); Mycobacterium marinum [Petronikolou 2015]
- 0.147 s-1 for octanoic acid (mutant Q31A, pH 7.8, 37°C); Mycobacterium marinum [Petronikolou 2015]
- 0.244 s-1 for Decanoic acid (wild-type, pH 7.8, 37°C); Mycobacterium marinum [Petronikolou 2015]
- 0.461 s-1 for octanoic acid (wild-type, pH 7.8, 37°C); Mycobacterium marinum [Petronikolou 2015]
- 0.488 s-1 for 3-hydroxyoctanoic acid (wild-type, pH 7.8, 37°C); Mycobacterium marinum [Petronikolou 2015]
- 0.598 s-1 for S-adenosyl-L-methionine (wild-type, pH 7.8, 37°C); Mycobacterium marinum [Petronikolou 2015]
- 0.599 s-1 for 3-hydroxydecanoic acid (wild-type, pH 7.8, 37°C); Mycobacterium marinum [Petronikolou 2015]
- 1165 s-1 for dodecanoic acid (pH 7.8, 37°C); Mycobacterium marinum [Nawabi 2011]
- 1346 s-1 for 3-hydroxydodecanoic acid (pH 7.8, 37°C); Mycobacterium marinum [Nawabi 2011]
- 1600 s-1 for 3-hydroxydecanoic acid (pH 7.8, 37°C); Mycobacterium marinum [Nawabi 2011]
- 358 s-1 for 3-hydroxyoctanoic acid (pH 7.8, 37°C); Mycobacterium marinum [Nawabi 2011]
- 489 s-1 for Decanoic acid (pH 7.8, 37°C); Mycobacterium marinum [Nawabi 2011]
- 510 s-1 for octanoic acid (pH 7.8, 37°C); Mycobacterium marinum [Nawabi 2011]

kcat/KM:
- 0.0014 mM-1 s-1 for octanoic acid (mutant W155F, pH 7.8, 37°C); Mycobacterium marinum [Petronikolou 2015]
- 0.0031 mM-1 s-1 for 3-hydroxydecanoic acid (mutant W155F, pH 7.8, 37°C); Mycobacterium marinum [Petronikolou 2015]
- 0.028 mM-1 s-1 for octanoic acid (mutant Q31A, pH 7.8, 37°C); Mycobacterium marinum [Petronikolou 2015]
- 0.041 mM-1 s-1 for 3-hydroxydecanoic acid (mutant Q31A, pH 7.8, 37°C); Mycobacterium marinum [Petronikolou 2015]
- 0.239 mM-1 s-1 for 3-hydroxyoctanoic acid (wild-type, pH 7.8, 37°C); Mycobacterium marinum [Petronikolou 2015]
- 0.824 mM-1 s-1 for S-adenosyl-L-methionine (mutant Y24F, pH 7.8, 37°C); Mycobacterium marinum [Petronikolou 2015]
- 1.46 mM-1 s-1 for octanoic acid (wild-type, pH 7.8, 37°C); Mycobacterium marinum [Petronikolou 2015]
- 10400 mM-1 s-1 for 3-hydroxydodecanoic acid (pH 7.8, 37°C); Mycobacterium marinum [Nawabi 2011]
- 10600 mM-1 s-1 for Decanoic acid (pH 7.8, 37°C); Mycobacterium marinum [Nawabi 2011]
- 11300 mM-1 s-1 for dodecanoic acid (pH 7.8, 37°C); Mycobacterium marinum [Nawabi 2011]
- 16100 mM-1 s-1 for 3-hydroxydecanoic acid (pH 7.8, 37°C); Mycobacterium marinum [Nawabi 2011]
- 1820 mM-1 s-1 for 3-hydroxyoctanoic acid (pH 7.8, 37°C); Mycobacterium marinum [Nawabi 2011]
- 2.98 mM-1 s-1 for 3-hydroxydecanoic acid (wild-type, pH 7.8, 37°C); Mycobacterium marinum [Petronikolou 2015]
- 23.45 mM-1 s-1 for S-adenosyl-L-methionine (wild-type, pH 7.8, 37°C); Mycobacterium marinum [Petronikolou 2015]
- 29.76 mM-1 s-1 for Decanoic acid (wild-type, pH 7.8, 37°C); Mycobacterium marinum [Petronikolou 2015]
- 6600 mM-1 s-1 for octanoic acid (pH 7.8, 37°C); Mycobacterium marinum [Nawabi 2011]

Specific activity:
- 0.000018 µmol/min/mg; Rattus norvegicus [Safayhi 1991]

Function:
- physiological function (expression of BP2936 is regulated in a similar manner as the bona fide virulence genes. Loss of BP2936 gene expression does not appear to affect host-pathogen interaction in cellular and animal models of infection); Bordetella pertussis [Rivera-Millot 2017]

Expression:
- expression of BP2936 is regulated in a similar manner as the bona fide virulence genes; Bordetella pertussis [Rivera-Millot 2017]

Localisation:
- membrane (membrane-associated); Bordetella pertussis [Rivera-Millot 2017]

Source tissue:
- retina (membrane); Rattus norvegicus [Safayhi 1991]

Variants:
- Q154A (17fold increaseof the KM with octanoate as a substrate, and 5fold increase of the KM for 3-hydroxydecanoate); Mycobacterium marinum [Petronikolou 2015]
- Q31A (complete loss of activtiy); Mycobacterium marinum [Petronikolou 2015]
- W155F (near 1000fold decrease in catalytic efficiency); Mycobacterium marinum [Petronikolou 2015]
- Y24F (30fold decrease in catalytic efficiency); Mycobacterium marinum [Petronikolou 2015]

pH optimum:
- 8-9; Mycolicibacterium phlei [Akamatsu 1970]

pH range:
- 7-10; Mycolicibacterium phlei [Akamatsu 1970]

Thermal stability:
- 100 °C (90% loss of activity within 10 min); Mycolicibacterium phlei [Akamatsu 1970]
- 50 °C (20% loss of activity within 5 min); Mycolicibacterium phlei [Akamatsu 1970]

Crystal structure:
- homology modeling of structure; Bordetella pertussis [Rivera-Millot 2017]
- the cocrystal structure of with S-adenosyl-L-homocysteine and octanoate shows that the substrate-binding site is largely localized within the alpha-helical domain that caps the Rossmann-like fold domain. Aliphatic and aromatic residues encircle the acyl chain of the fatty acid substrate, including Trp155, Met214, Phe222, Tyr224, Val256, Phe311, and Leu316. In the cocrystal structure with 3-hydroxydecanoate, only the S enantiomer is bound in the active site; Mycobacterium marinum [Petronikolou 2015]

Cloning:
- expressed in Escherichia coli BL21(DE3)(pLysS); Mycobacterium marinum [Nawabi 2011]
- expression in Escherichia coli; Bordetella pertussis [Rivera-Millot 2017]

Purification:
- immobilized metal ion affinity chromatography (Ni2+); Mycobacterium marinum [Nawabi 2011]

Names used:
- BP2936; Bordetella pertussis [Rivera-Millot 2017]
- FAMT; Mycobacterium marinum [Petronikolou 2015]
- fatty acid methyl-transferase; Bordetella pertussis [Rivera-Millot 2017]
- fatty acid methyltransferase; Mycobacterium marinum [Nawabi 2011]
- FmtB; Bordetella pertussis [Rivera-Millot 2017]
- MMAR_3356; Mycobacterium marinum [Petronikolou 2015]

References:
[Akamatsu 1970] Akamatsu, Y.; Law, J.H. The enzymatic synthesis of fatty acid methyl esters by carboxyl group alkylation (1970), J. Biol. Chem., 245, 709-713.
[Orpiszewski 1991] Orpiszewski, J.; Hebda, C.; Szykula, J.; Powls, R.; Clasper, S.; Rees, H.H. Multiple forms of O-methyltransferase involved in the microbial conversion of abietic acid into methyl abietate by Mycobacterium sp (1991), FEMS Microbiol. Lett., 82, 233-236.
[Safayhi 1991] Safayhi, H.; Anazodo, M.I.; Ammon, H.P.T. Calmodulin- and calcium-insensitive fatty acid methyltransferase from RINm5F cells. Inhibition by trifluoperazine and W7 (1991), Int. J. Biochem., 23, 769-772.
[Sastry 1994] Sastry, B.V.R.; Vidaver, P.S.; Janson, V.E.; Franks, J.J. S-Adenosyl-L-methionine-mediated enzymic methylations in the rat retinal membranes (1994), J. Ocul. Pharmacol., 10, 253-263.
[Nawabi 2011] Nawabi, P.; Bauer, S.; Kyrpides, N.; Lykidis, A. Engineering Escherichia coli for biodiesel production utilizing a bacterial fatty acid methyltransferase (2011), Appl. Environ. Microbiol., 77, 8052-8061.
[Petronikolou 2015] Petronikolou, N.; Nair, S.K. Biochemical studies of mycobacterial fatty acid methyltransferase: A catalyst for the enzymatic production of biodiesel (2015), Chem. Biol., 22, 1480-1490.
[Rivera-Millot 2017] Rivera-Millot, A.; Lesne, E.; Solans, L.; Coutte, L.; Bertrand-Michel, J.; Froguel, P.; Dhennin, V.; Hot, D.; Locht, C.; Antoine, R.; Jacob-Dubuisson, F. Characterization of a Bvg-regulated fatty acid methyl-transferase in Bordetella pertussis (2017), PLoS One, 12, e0176396 .